UMP biosynthesis via salvage pathway in Desulfotalea psychrophila (strain LSv54 / DSM 12343)

Class: Pyrimidine metabolism

Sub-pathway: UMP from uracil
Step 1 of 1: Uracil phosphoribosyltransferase, gene upp (DP0672), UniProt Q6AQH2, EC 2.4.2.9
  UMP + diphosphate = 5-phospho-alpha-D-ribose 1-diphosphate + uracil [RHEA:13017]
  Cofactors: Mg(2+)
  Regulation: Allosterically activated by GTP.
  Evidence for the pathway: by sequence model
